MNXR153505: reaction in the MetaNetX namespace

Reaction: Cyclopropanated methyl hydroxy methoxy meroacid ACP (1 cyclopropane ring) (MNXM7228) + AMP (MNXM728294) = Cyclopropanated methyl hydroxy methoxy meroacid AMP (1 cyclopropane ring) (MNXM7229) + acyl carrier protein
Not balanced or not checked.
Compounds:
- Cyclopropanated methyl hydroxy methoxy meroacid ACP (1 cyclopropane ring) (MNXM7228; biggM:mmmeroacidcyc1ACP)
- AMP (MNXM728294; chebi:456215), C10H12N5O7P, charge -2, SMILES NC1=NC=NC2=C1N=CN2[C@@H]1O[C@H](COP(=O)([O-])[O-])[C@@H](O)[C@H]1O
- Cyclopropanated methyl hydroxy methoxy meroacid AMP (1 cyclopropane ring) (MNXM7229; biggM:mmmeroacidcyc1AMP)
- acyl carrier protein (named as in the source reaction)

The same reaction in each source database:
- BiGG FAMPL4: Acyl carrier protein + Cyclopropanated methyl hydroxy methoxy meroacid AMP (1 cyclopropane ring) = AMP C10H12N5O7P + H+ + Cyclopropanated methyl hydroxy methoxy meroacid ACP (1 cyclopropane ring)
